Caption: The main metabolic pathways of TCW were analyzed based on KEGG pathway enrichment. The orange box represents the metabolic pathway. The red and blue circles represent the up-regulation and down-regulation of DEMs in CG/UG on day 6, respectively, while the blank circle is the intermediate metabolite of the metabolic pathway. (For interpretation of the references to color in this figure legend, the reader is referred to the web version of this article.)
Paper: Impact of ultrasound on the quality of tender coconut water during storage revealed by LC-MS-based metabolomics, HS-SPME-GC–MS and E-tongue. Xie Huang, et al. Ultrason Sonochem. 2025 May;116(NA). PMC11981793, F7
Pathway figure: Main metabolic pathways of TCW were analyzed based on KEGG pathway enrichment
